# Fucosyl-GM1
KEGG glycan G00166
Also called: (Gal)2 (GalNAc)1 (Glc)1 (LFuc)1 (Neu5Ac)1 (Cer)1

[Properties]
  Mass: 1127 (Cer)
  Composition: (Gal)2 (GalNAc)1 (Glc)1 (LFuc)1 (Neu5Ac)1 (Cer)1

[Reactions]
  GDP-L-fucose + GM1 <=> GDP + Fucosyl-GM1 (R05944, EC 2.4.1.-)

[Pathways]
  Glycosphingolipid biosynthesis - ganglio series (map00604)

[Classification]
  Cancer-associated carbohydrates [br08441.html] > Glycosphingolipid

[Cross-references]
  CCSD
  :
  1077
  1078
  1079
  9974
  14408
  14443
  16093
  16452
  18658
  18914
  19306
  19372
  20371
  21068
  21199
  22186
  23213
  24821
  26400
  26622
  27550
  28944
  30898
  32524
  34913
  35158
  36103
  36129
  37221
  37250
  38142
  40749
  42799
  43831
  44562
  44803
  44828
  45150
  GlyTouCan:
  G91532KA
  JCGGDB:
  JCGG-STR004687
  GlycoEpitope:
  EP0049
